MNXR160999: Phospholipase A2 (18:1(9Z)/22:6(4Z,7Z,10Z,13Z,16Z,19Z)) (phosphatidylethanolamine)

Reaction: Phosphatidylethanolamine(18:1(9Z)/22:6(4Z,7Z,10Z,13Z,16Z,19Z)) (MNXM1093884) + H2O (WATER) = (4Z,7Z,10Z,13Z,16Z,19Z)-docosahexaenoate (MNXM7161) + 1-Oleoylglycerophosphoethanolamine (Delta 9) (MNXM9584)
Not balanced or not checked.

The same reaction in each source database:
- BiGG PLA2PE_OLE_DHA_c (Phospholipase A2 (18:1(9Z)/22:6(4Z,7Z,10Z,13Z,16Z,19Z)) (phosphatidylethanolamine)): H+ + Cervonic acid, C22:6 n-3 + 1-Acyl-sn-glycero-3-phosphoethanolamine (n-C18:1) = H2O H2O + Phosphatidylethanolamine(18:1(9Z)/22:6(4Z,7Z,10Z,13Z,16Z,19Z))
